One subsystem of iECUMN_1333, a genome-scale metabolic model of Escherichia coli UMN026: 140 reactions and 77 genes.

- 2',3'-Cyclic UMP + H2O → 3 UMP + H+ in the periplasm. 2',3'-cyclic-nucleotide phosphodiesterase (UMP) (periplasm) (EC 3.1.4.16), encoded by cpdB. Rhea 27879, 27881; KEGG R03538; MetaNetX MNXR94723.
- 3 UMP + H2O → Phosphate + Uridine in the periplasm. 3'-nucleotidase (UMP) (periplasm) (EC 3.1.3.6), encoded by cpdB. Rhea 27891, 27890; KEGG R01877; MetaNetX MNXR94932.
- 2',3'-Cyclic CMP + H2O → 3 CMP + H+ in the periplasm. 2',3'-cyclic-nucleotide phosphodiesterase (CMP) (periplasm) (EC 3.1.4.16), encoded by cpdB. Rhea 27882, 27884; KEGG R03929; MetaNetX MNXR94724.
- 3 CMP + H2O → Cytidine + Phosphate in the periplasm. 3'-nucleotidase (CMP) (periplasm) (EC 3.1.3.6), encoded by cpdB. Rhea 27895, 27897; KEGG R02370; MetaNetX MNXR94934.
- 2',3'-Cyclic AMP + H2O → 3 AMP + H+ in the periplasm. 2',3'-cyclic-nucleotide phosphodiesterase (AMP) (periplasm) (EC 3.1.4.16), encoded by cpdB. Rhea 27886, 27887; KEGG R03537; MetaNetX MNXR94722.
- 3 AMP + H2O → Adenosine + Phosphate in the periplasm. 3'-nucleotidase (AMP) (periplasm) (EC 3.1.3.6), encoded by cpdB. Rhea 27901, 27899; KEGG R01562; MetaNetX MNXR94935.
- 2',3'-Cyclic GMP + H2O → Guanosine 3 phosphate + H+ in the periplasm. 2',3'-cyclic-nucleotide phosphodiesterase (GMP) (periplasm) (EC 3.1.4.16), encoded by cpdB. Rhea 27858, 27860; KEGG R05135; MetaNetX MNXR94725.
- Guanosine 3 phosphate + H2O → Guanosine + Phosphate in the periplasm. 3'-nucleotidase (GMP) (periplasm) (EC 3.1.3.6), encoded by cpdB. Rhea 27864, 27865; KEGG R02148; MetaNetX MNXR94936.
- AMP + ATP ⇌ 2 ADP in the cytosol. Adenylate kinase (EC 2.7.4.3), encoded by adk. Rhea 12975, 12973; KEGG R00127; MetaNetX MNXR95450.
- AMP + GTP ⇌ ADP + GDP in the cytosol. Adentylate kinase (GTP) (EC 2.7.4.10, 2.7.4.4), encoded by adk. Rhea 29865, 29863; MetaNetX MNXR95452.
- ATP → CAMP + Diphosphate in the cytosol. Adenylate cyclase (EC 4.6.1.1), encoded by cyaA. Rhea 15389, 15390; KEGG R00089; MetaNetX MNXR95444.
- CAMP + H2O → AMP + H+ in the cytosol. 3',5'-cyclic-nucleotide phosphodiesterase (EC 3.1.4.53, 3.1.4.17), encoded by dos. Rhea 25278, 25280; KEGG R00191; MetaNetX MNXR95886.
- ADPribose + H2O → AMP + 2 H+ + Alpha-D-Ribose 5-phosphate in the cytosol. ADPribose diphosphatase (EC 3.6.1.13), encoded by nudE or nudF. MetaNetX MNXR95480.
- 2 ATP + H+ → P1,P4-Bis(5'-adenosyl) tetraphosphate + Diphosphate in the cytosol. Ap4A synthetase (EC 2.7.7), encoded by lysS. Rhea 34936, 34935; MetaNetX MNXR95858.
- P1,P4-Bis(5'-adenosyl) tetraphosphate + H2O → 2 ADP + 2 H+ in the cytosol. Ap4A hydrolase (EC 3.6.1.41), encoded by apaH. Rhea 24254, 24253; KEGG R00125; MetaNetX MNXR95856.
- P1,P5-Bis(5'-adenosyl) pentaphosphate + H2O → ADP + ATP + 2 H+ in the cytosol. Ap5A hydrolase (EC 3.6.1.61), encoded by apaH. Rhea 30528, 30530; KEGG R09880; MetaNetX MNXR95859.
- AMP + H2O → Adenine + Alpha-D-Ribose 5-phosphate in the cytosol. AMP nucleosidase (EC 3.2.2.4), encoded by amn. MetaNetX MNXR95827.
- Adenine + H2O + H+ → Hypoxanthine + Ammonium in the cytosol. Adenine deaminase (EC 3.5.4.2), encoded by ade. Rhea 23690, 23689; KEGG R01244; MetaNetX MNXR95443.
- H2O + Hypoxanthine + NAD+ → H+ + NADH + Xanthine in the cytosol. Hypoxanthine dehydrogenase (EC 1.17.1.4), encoded by xdhA and xdhB and xdhC. Rhea 24671, 24672; KEGG R01768; MetaNetX MNXR100747.
- H2O + NAD+ + Xanthine → H+ + NADH + Urate in the cytosol. Xanthine dehydrogenase (EC 1.17.1.4), encoded by xdhA and xdhB and xdhC. Rhea 16669, 16670; KEGG R02103; MetaNetX MNXR105225.
- 5-Phospho-alpha-D-ribose 1-diphosphate + Xanthine → Diphosphate + Xanthosine 5'-phosphate in the cytosol. Xanthine phosphoribosyltransferase (EC 2.4.2.8, 2.4.2.22), encoded by gpt. Rhea 10800, 10803; KEGG R02142; MetaNetX MNXR105243.
- H2O + Xanthosine 5'-phosphate → Phosphate + Xanthosine in the cytosol. 5'-nucleotidase (XMP) (EC 3.1.3.5), encoded by surE. Rhea 28532, 28530; KEGG R02719; MetaNetX MNXR102029.
- H2O + Xanthosine → D-Ribose + Xanthine in the cytosol. Xanthosine hydrolase (EC 3.2.2.1), encoded by rihC. Rhea 27994, 27995; KEGG R02143; MetaNetX MNXR105245.
- Phosphate + Xanthosine ⇌ Alpha-D-Ribose 1-phosphate + Xanthine in the cytosol. Purine-nucleoside phosphorylase (Xanthosine) (EC 2.4.2.1, 2.4.2.-), encoded by xapA. Rhea 27639, 27638; KEGG R02297; MetaNetX MNXR103349.
- Adenosine + Phosphate ⇌ Adenine + Alpha-D-Ribose 1-phosphate in the cytosol. Purine-nucleoside phosphorylase (Adenosine) (EC 2.4.2.1), encoded by deoD. Rhea 27644, 27645; KEGG R01561; MetaNetX MNXR103343.
- Adenine + 5-Phospho-alpha-D-ribose 1-diphosphate → AMP + Diphosphate in the cytosol. Adenine phosphoribosyltransferase (EC 2.4.2.8, 2.4.2.7), encoded by apt. Rhea 16610, 16612; KEGG R00190; MetaNetX MNXR95482.
- Deoxyadenosine + Phosphate ⇌ 2-Deoxy-D-ribose 1-phosphate + Adenine in the cytosol. Purine-nucleoside phosphorylase (Deoxyadenosine) (EC 2.4.2.1), encoded by deoD. Rhea 27743, 27742; KEGG R02557; MetaNetX MNXR103344.
- Deoxyuridine + Phosphate ⇌ 2-Deoxy-D-ribose 1-phosphate + Uracil in the cytosol. Deoxyuridine phosphorylase (EC 2.4.2.3, 2.4.2.1, 2.4.2.4, 2.4.2.2), encoded by deoA or deoD. Rhea 22825, 22824; KEGG R02484; MetaNetX MNXR97818.
- Deoxyguanosine + Phosphate ⇌ 2-Deoxy-D-ribose 1-phosphate + Guanine in the cytosol. Purine-nucleoside phosphorylase (Deoxyguanosine) (EC 2.4.2.1, 2.4.2.4), encoded by deoD. Rhea 27741, 27738; KEGG R01969; MetaNetX MNXR103346.
- Deoxyinosine + Phosphate ⇌ 2-Deoxy-D-ribose 1-phosphate + Hypoxanthine in the cytosol. Purine-nucleoside phosphorylase (Deoxyinosine) (EC 2.4.2.1, 2.4.2.4), encoded by deoD. Rhea 27750, 27751; KEGG R02748; MetaNetX MNXR103348.
- Phosphate + Thymidine ⇌ 2-Deoxy-D-ribose 1-phosphate + Thymine in the cytosol. Thymidine phosphorylase (EC 2.4.2.4, 2.4.2.2), encoded by deoA. Rhea 16040, 16038; KEGG R01570; MetaNetX MNXR104887.
- Hypoxanthine + 5-Phospho-alpha-D-ribose 1-diphosphate → IMP + Diphosphate in the cytosol. Hypoxanthine phosphoribosyltransferase (Hypoxanthine) (EC 2.4.2.8), encoded by gpt or hpt. Rhea 17976, 17974; KEGG R01132; MetaNetX MNXR100752.
- H2O + IMP → Inosine + Phosphate in the cytosol. 5'-nucleotidase (IMP) (EC 3.1.3.5, 3.1.3.99), encoded by surE. Rhea 27721, 27718; KEGG R01126; MetaNetX MNXR102030.
- H2O + Inosine → Hypoxanthine + D-Ribose in the cytosol. Inosine hydrolase (EC 3.2.2.8, 3.2.2.2, 3.2.2.1), encoded by rihC. Rhea 16658, 16657; KEGG R01770; MetaNetX MNXR100844.
- Inosine + Phosphate ⇌ Hypoxanthine + Alpha-D-Ribose 1-phosphate in the cytosol. Purine-nucleoside phosphorylase (Inosine) (EC 2.4.2.15, 2.4.2.1), encoded by deoD. Rhea 27649, 27647; KEGG R01863; MetaNetX MNXR103347.
- Guanosine + Phosphate ⇌ Guanine + Alpha-D-Ribose 1-phosphate in the cytosol. Purine-nucleoside phosphorylase (Guanosine) (EC 2.4.2.15, 2.4.2.1), encoded by deoD. Rhea 13236, 13234; KEGG R02147; MetaNetX MNXR103345.
- Guanine + H2O + H+ → Ammonium + Xanthine in the cytosol. Guanine deaminase (EC 3.5.4.3), encoded by guaD. Rhea 14665, 14667; KEGG R01676; MetaNetX MNXR100464.
- Guanine + 5-Phospho-alpha-D-ribose 1-diphosphate → GMP + Diphosphate in the cytosol. Guanine phosphoribosyltransferase (EC 2.4.2.8, 2.4.2.7, 2.4.2.22), encoded by gpt or hpt. Rhea 25427, 25426; KEGG R01229; MetaNetX MNXR100409.
- ATP + GMP ⇌ ADP + GDP in the cytosol. Guanylate kinase (GMP:ATP) (EC 2.7.4.8), encoded by gmk. Rhea 20783, 20782; KEGG R00332; MetaNetX MNXR100144.
- GMP + H2O → Guanosine + Phosphate in the cytosol. 5'-nucleotidase (GMP) (EC 3.1.3.5), encoded by surE. Rhea 27715, 27716; KEGG R01227; MetaNetX MNXR100381.
- ATP + Guanosine → ADP + GMP + H+ in the cytosol. Guanosine kinase (EC 2.7.1.73), encoded by gsk. Rhea 27711, 27710; KEGG R01228; MetaNetX MNXR100432.
- Phosphate + Uridine ⇌ Alpha-D-Ribose 1-phosphate + Uracil in the cytosol. Pyrimidine-nucleoside phosphorylase (uracil) (EC 2.4.2.3, 2.4.2.2), encoded by udp. Rhea 24391, 24388; KEGG R01876; MetaNetX MNXR103377.
- 5,6-dihydrouracil + NAD+ ⇌ H+ + NADH + Uracil in the cytosol. Dihydrouracil dehydrogenase (NAD) (EC 1.3.1.1), encoded by yeiA and yeiT. Rhea 20189, 20192; KEGG R00977; MetaNetX MNXR97816.
- H+ + NADH + O2 + Uracil → NAD+ + Ureidoacrylate peracid in the cytosol. Pyrimidine oxygenase, encoded by rutA and rutF. MetaNetX MNXR103383.
- H2O + Ureidoacrylate peracid → Carbamate + H+ + Peroxyaminoacrylate in the cytosol. Peroxyureidoacrylate hydrolase (EC 3.5.1.110), encoded by rutB. Rhea 31592, 31594; KEGG R09947; MetaNetX MNXR105143.
- Carbamate + 2 H+ → CO2 + Ammonium in the cytosol. Carbamate deaminase (EC 4.2.1.104, 3.5.1.110), spontaneous (no gene). Rhea 15652, 15651; KEGG R07316; MetaNetX MNXR96481.
- NADH + Peroxyaminoacrylate → 3-Aminoacrylate + H2O + NAD+ in the cytosol. Peroxyaminoacrylate reductase, encoded by rutC. MetaNetX MNXR103056.
- 3-Aminoacrylate + H2O + H+ → Malonate semialdehyde + Ammonium in the cytosol. 3-aminoacrylate hydrolase (EC 3.5.1.-), encoded by rutD. Rhea 34948, 34947; KEGG R09983; MetaNetX MNXR94854.
- H+ + Malonate semialdehyde + NADPH → 3-Hydroxypropanoate + NADP+ in the cytosol. Malonic semialdehyde reductase (EC 1.1.1.298, 1.1.1.-), encoded by rutE or ydfG. Rhea 26439, 26438; KEGG R09289; MetaNetX MNXR101737.
- 5-Phospho-alpha-D-ribose 1-diphosphate + Uracil → Diphosphate + UMP in the cytosol. Uracil phosphoribosyltransferase (EC 2.4.2.9), encoded by upp. Rhea 13018, 13019; KEGG R00966; MetaNetX MNXR105142.
- H2O + UMP → Phosphate + Uridine in the cytosol. 5'-nucleotidase (UMP) (EC 3.1.3.5), encoded by surE or yjjG. Rhea 29362, 29360; KEGG R00963; MetaNetX MNXR102032.
- GTP + Uridine → GDP + H+ + UMP in the cytosol. Uridine kinase (GTP:Uridine) (EC 2.7.1.48), encoded by udk. Rhea 27650, 27651; KEGG R00968; MetaNetX MNXR105163.
- ATP + UMP ⇌ ADP + UDP in the cytosol. UMP kinase (EC 2.7.4.4, 2.7.4.22, 2.7.4.14), encoded by cmk or pyrH. Rhea 24400, 24402; KEGG R00158; MetaNetX MNXR105118.
- ATP + Inosine → ADP + H+ + IMP in the cytosol. Insosine kinase (EC 2.7.1.73), encoded by gsk. Rhea 21142, 21143; KEGG R01131; MetaNetX MNXR100845.
- ATP + H2O + H+ → ITP + Ammonium in the cytosol. ATP amine hydrolysis (spontaneous) (EC 3.5.4.17, 3.5.4.18), spontaneous (no gene). Rhea 13038, 13040; KEGG R00088; MetaNetX MNXR96130.
- AMP + ITP ⇌ ADP + IDP in the cytosol. Adentylate kinase (ITP), encoded by adk. Rhea 29868, 29870; MetaNetX MNXR95453.
- H2O + ITP → H+ + IDP + Phosphate in the cytosol. Nucleoside-triphosphatase (ITP) (EC 3.6.1.5), encoded by rsgA or yjjX. Rhea 28331, 28332; KEGG R00719; MetaNetX MNXR100892.
- H2O + ITP → H+ + IMP + Diphosphate in the cytosol. Nucleoside triphosphate pyrophosphorylase (itp) (EC 3.6.1.8, 3.6.1.-, 3.6.1.9), encoded by yggV. Rhea 29399, 29402; KEGG R00720; MetaNetX MNXR102056.
- CMP + H2O → Cytosine + Alpha-D-Ribose 5-phosphate in the cytosol. CMP nucleosidase (EC 3.2.2.10), no gene assigned. MetaNetX MNXR96804.
- Cytosine + H2O + H+ → Ammonium + Uracil in the cytosol. Cytosine deaminase (EC 3.5.4.1), encoded by codA. Rhea 20605, 20606; KEGG R00974; MetaNetX MNXR96927.
- ATP + CMP ⇌ ADP + CDP in the cytosol. Cytidylate kinase (CMP) (EC 2.7.4.25, 2.7.4.14), encoded by cmk. Rhea 11603, 11601; KEGG R00512; MetaNetX MNXR97047.
- ATP + CDP ⇌ ADP + CTP in the cytosol. Nucleoside-diphosphate kinase (ATP:CDP) (EC 2.7.4.6), encoded by ndk or adk. Rhea 25240, 25239; KEGG R00570; MetaNetX MNXR101936.
- CTP + H2O → CDP + H+ + Phosphate in the cytosol. Nucleoside-triphosphatase (CTP) (EC 3.6.1.5, 3.6.1.15), encoded by rsgA. Rhea 29389, 29387; KEGG R00569; MetaNetX MNXR102045.
- CDP + Reduced thioredoxin → DCDP + H2O + Oxidized thioredoxin in the cytosol. Ribonucleoside-diphosphate reductase (CDP) (EC 1.17.4.1), encoded by ((nrdA and nrdB) and trxA) or ((nrdA and nrdB) and trxC). KEGG R02024; MetaNetX MNXR104064.
- ATP + DCMP ⇌ ADP + DCDP in the cytosol. Cytidylate kinase (dCMP) (EC 2.7.4.13, 2.7.4.14, 2.7.4.25), encoded by cmk. Rhea 25096, 25094; KEGG R01665; MetaNetX MNXR97053.
- ATP + DCDP ⇌ ADP + DCTP in the cytosol. Nucleoside-diphosphate kinase (ATP:dCDP) (EC 2.7.4.6), encoded by adk or ndk. Rhea 27678, 27681; KEGG R02326; MetaNetX MNXR101939.
- DCTP + H2O + H+ → DUTP + Ammonium in the cytosol. DCTP deaminase (EC 3.5.4.13), encoded by dcd. Rhea 22683, 22681; KEGG R02325; MetaNetX MNXR97201.
- DUTP + H2O → DUMP + H+ + Diphosphate in the cytosol. DUTP diphosphatase (EC 3.6.1.-, 3.6.1.23, 3.6.1.9), encoded by dut or yfaO. Rhea 10251, 10249; KEGG R02100; MetaNetX MNXR97822.
- DUMP + H2O → Deoxyuridine + Phosphate in the cytosol. 5'-nucleotidase (dUMP) (EC 3.1.3.5, 3.1.3.89), encoded by yfbR or surE or yjjG. Rhea 29358, 29355; KEGG R02102; MetaNetX MNXR102028.
- ATP + Deoxyuridine → ADP + DUMP + H+ in the cytosol. Deoxyuridine kinase (ATP:Deoxyuridine) (EC 2.7.1.145, 2.7.1.21), encoded by tdk. Rhea 28209, 28206; KEGG R02099; MetaNetX MNXR97817.
- DUMP + 5,10-Methylenetetrahydrofolate → 7,8-Dihydrofolate + DTMP in the cytosol. Thymidylate synthase (EC 2.1.1.45), encoded by thyA. Rhea 12106, 12104; KEGG R02101; MetaNetX MNXR104889.
- ATP + DTMP ⇌ ADP + DTDP in the cytosol. DTMP kinase (EC 2.7.4.13, 2.7.4.12, 2.7.4.9), encoded by tmk. Rhea 13520, 13518; KEGG R02094; MetaNetX MNXR97804.
- ATP + DTDP ⇌ ADP + DTTP in the cytosol. Nucleoside-diphosphate kinase (ATP:dTDP) (EC 2.7.4.6), encoded by adk or ndk. Rhea 27682, 27684; KEGG R02093; MetaNetX MNXR101937.
- DTTP + H2O → DTMP + H+ + Diphosphate in the cytosol. Nucleoside triphosphate pyrophosphorylase (dttp) (EC 3.6.1.19, 3.6.1.9), encoded by mazG or yfaO. Rhea 28537, 28534; KEGG R11323; MetaNetX MNXR97809.
- DTMP + H2O → Phosphate + Thymidine in the cytosol. 5'-nucleotidase (dTMP) (EC 3.1.3.35, 3.1.3.89, 3.1.3.5), encoded by yfbR or surE or yjjG. Rhea 11081, 11083; KEGG R01569; MetaNetX MNXR102035.
- ATP + Thymidine → ADP + DTMP + H+ in the cytosol. Thymidine kinase (ATP:thymidine) (EC 2.7.1.145, 2.7.1.21), encoded by tdk. Rhea 19130, 19132; KEGG R01567; MetaNetX MNXR104885.
- ATP + DUMP ⇌ ADP + DUDP in the cytosol. Uridylate kinase (dUMP) (EC 2.7.4.13, 2.7.4.4, 2.7.4.9), encoded by pyrH. Rhea 30658, 30655; KEGG R02098; MetaNetX MNXR105160.
- ATP + DUDP ⇌ ADP + DUTP in the cytosol. Nucleoside-diphosphate kinase (ATP:dUDP) (EC 2.7.4.6), encoded by ndk or adk. Rhea 28584, 28583; KEGG R02331; MetaNetX MNXR101938.
- DCTP + H2O → DCMP + H+ + Diphosphate in the cytosol. Nucleoside triphosphate pyrophosphorylase (dctp) (EC 3.6.1.9, 3.6.1.12, 3.6.1.65), encoded by mazG or yfaO or nudG. Rhea 22637, 22636; KEGG R01668; MetaNetX MNXR97203.
- DCMP + H2O → Deoxycytidine + Phosphate in the cytosol. 5'-nucleotidase (dCMP) (EC 3.1.3.5, 3.1.3.89), encoded by surE or yfbR. Rhea 29364, 29365; KEGG R01664; MetaNetX MNXR102033.
- Deoxycytidine + H2O + H+ → Deoxyuridine + Ammonium in the cytosol. Deoxycytidine deaminase (EC 3.5.4.5), encoded by cdd. Rhea 13436, 13434; KEGG R02485; MetaNetX MNXR97207.
- CDP + Glutaredoxin (reduced) → DCDP + Glutaredoxin (oxidized) + H2O in the cytosol. Ribonucleoside-diphosphate reductase (CDP) (glutaredoxin), encoded by (grxA and (nrdE and nrdF)) or (grxC and (nrdE and nrdF)) or (ydhD and (nrdE and nrdF)) or (grxB and (nrdE and nrdF)). MetaNetX MNXR104065.
- CTP + H2O → CMP + H+ + Diphosphate in the cytosol. Nucleoside triphosphate pyrophosphorylase (ctp) (EC 3.6.1.8, 3.6.1.9, 3.6.1.65), encoded by nudG or mazG. Rhea 27765, 27763; KEGG R00515; MetaNetX MNXR102053.
- CTP + 2 Flavodoxin reduced + 2 H+ → DCTP + 2 Flavodoxin semi oxidized + H2O in the cytosol. Ribonucleoside-triphosphate reductase (CTP) (flavodoxin), encoded by (fldA and fpr and nrdD and nrdG) or (fldB and fpr and nrdD and nrdG) or (fldA and nrdD) or (fldB and nrdD). MetaNetX MNXR104078.
- P1,P4-Bis(5'-guanosyl) tetraphosphate + H2O → 2 GDP + 2 H+ in the cytosol. Gp4G hydrolase, encoded by apaH. Rhea 30204, 30205; MetaNetX MNXR100398.
- GTP + H2O + H+ → Ammonium + XTP in the cytosol. GTP amine hydrolysis (spontaneous), spontaneous (no gene). MetaNetX MNXR100459.
- H2O + XTP → H+ + Phosphate + XDP in the cytosol. Nucleoside-triphosphatase (XTP) (EC 3.6.1), encoded by yjjX. Rhea 28406, 28409; MetaNetX MNXR102041.
- H2O + XTP → H+ + Diphosphate + Xanthosine 5'-phosphate in the cytosol. Nucleoside triphosphate pyrophosphorylase (xtp) (EC 3.6.1.66, 3.6.1.-), encoded by yggV. Rhea 28613, 28610; KEGG R02720; MetaNetX MNXR102051.
- GTP → 3',5'-Cyclic GMP + Diphosphate in the cytosol. Guanylate cyclase (EC 4.6.1.2, 4.6.1.1), no gene assigned. Rhea 13668, 13667; KEGG R00434; MetaNetX MNXR100463.
- 3',5'-Cyclic GMP + H2O → GMP + H+ in the cytosol. 3',5'-cyclic-nucleotide phosphodiesterase (EC 3.1.4.35, 3.1.4.17), encoded by dos. Rhea 16957, 16958; KEGG R01234; MetaNetX MNXR100078.
- ATP + GDP ⇌ ADP + GTP in the cytosol. Nucleoside-diphosphate kinase (ATP:GDP) (EC 2.7.4.6), encoded by adk or ndk. Rhea 27689, 27686; KEGG R00330; MetaNetX MNXR96119.
- ATP + UDP ⇌ ADP + UTP in the cytosol. Nucleoside-diphosphate kinase (ATP:UDP) (EC 2.7.4.6), encoded by adk or ndk. Rhea 25101, 25098; KEGG R00156; MetaNetX MNXR101935.
- H2O + UTP → H+ + Diphosphate + UMP in the cytosol. Nucleoside triphosphate pyrophosphorylase (utp) (EC 3.6.1.8, 3.6.1.9), encoded by mazG. Rhea 29397, 29398; KEGG R00662; MetaNetX MNXR102055.
- 2 Flavodoxin reduced + 2 H+ + UTP → DUTP + 2 Flavodoxin semi oxidized + H2O in the cytosol. Ribonucleoside-triphosphate reductase (UTP) (flavodoxin), encoded by (fldA and fpr and nrdD and nrdG) or (fldB and fpr and nrdD and nrdG) or (fldA and nrdD) or (fldB and nrdD). MetaNetX MNXR104081.
- ATP + H+ + Nicotinate D-ribonucleotide ⇌ Deamino-NAD+ + Diphosphate in the cytosol. Nicotinate-nucleotide adenylyltransferase (EC 2.7.7.18, 2.7.7.1), encoded by nadD. Rhea 22863, 22861; KEGG R03005; MetaNetX MNXR101978.
- DUMP + H2O → Deoxyuridine + Phosphate in the periplasm. 5'-nucleotidase (dUMP) (EC 3.1.3.5, 3.1.3.89), encoded by ushA or aphA. Rhea 29358, 29355; KEGG R02102; MetaNetX MNXR102028.
- H2O + UMP → Phosphate + Uridine in the periplasm. 5'-nucleotidase (UMP) (EC 3.1.3.5), encoded by ushA or aphA. Rhea 29362, 29360; KEGG R00963; MetaNetX MNXR102032.
- DCMP + H2O → Deoxycytidine + Phosphate in the periplasm. 5'-nucleotidase (dCMP) (EC 3.1.3.5, 3.1.3.89), encoded by ushA or aphA. Rhea 29364, 29365; KEGG R01664; MetaNetX MNXR102033.
- CMP + H2O → Cytidine + Phosphate in the cytosol. 5'-nucleotidase (CMP) (EC 3.1.3.5, 3.1.3.91), encoded by surE. Rhea 29370, 29368; KEGG R00511; MetaNetX MNXR102034.
- Cytidine + H2O + H+ → Ammonium + Uridine in the cytosol. Cytidine deaminase (EC 3.5.4.5), encoded by cdd. Rhea 16069, 16070; KEGG R01878; MetaNetX MNXR97039.
- Cytidine + GTP → CMP + GDP + H+ in the cytosol. Cytidine kinase (GTP) (EC 2.7.1.48, 2.7.1.213), encoded by udk. Rhea 28165, 28164; KEGG R00517; MetaNetX MNXR97042.
- CMP + H2O → Cytidine + Phosphate in the periplasm. 5'-nucleotidase (CMP) (EC 3.1.3.5, 3.1.3.91), encoded by ushA or aphA. Rhea 29370, 29368; KEGG R00511; MetaNetX MNXR102034.
- DTMP + H2O → Phosphate + Thymidine in the periplasm. 5'-nucleotidase (dTMP) (EC 3.1.3.35, 3.1.3.89, 3.1.3.5), encoded by ushA or aphA. Rhea 11081, 11083; KEGG R01569; MetaNetX MNXR102035.
- H2O + Xanthosine 5'-phosphate → Phosphate + Xanthosine in the periplasm. 5'-nucleotidase (XMP) (EC 3.1.3.5), encoded by ushA or aphA. Rhea 28532, 28530; KEGG R02719; MetaNetX MNXR102029.
- H2O + IMP → Inosine + Phosphate in the periplasm. 5'-nucleotidase (IMP) (EC 3.1.3.5, 3.1.3.99), encoded by ushA or aphA. Rhea 27721, 27718; KEGG R01126; MetaNetX MNXR102030.
- DIMP C10H12N4O7P + H2O → Deoxyinosine + Phosphate in the periplasm. 5'-nucleotidase (dIMP) (periplasm), encoded by ushA or aphA. Rhea 29386, 29384; MetaNetX MNXR102031.
- DAMP + H2O → Deoxyadenosine + Phosphate in the periplasm. 5'-nucleotidase (dAMP) (EC 3.1.3.5, 3.1.3.89), encoded by ushA or aphA. Rhea 29371, 29374; KEGG R02088; MetaNetX MNXR102036.
- AMP + H2O → Adenosine + Phosphate in the cytosol. 5'-nucleotidase (AMP) (EC 3.1.3.5), encoded by surE. Rhea 29376, 29378; KEGG R00183; MetaNetX MNXR102037.
- Adenosine + H2O + H+ → Inosine + Ammonium in the cytosol. Adenosine deaminase (EC 3.5.4.4), encoded by add. Rhea 24411, 24408; KEGG R01560; MetaNetX MNXR95432.
- Adenosine + ATP → ADP + AMP + H+ in the cytosol. Adenosine kinase (EC 2.7.1.74, 2.7.1.20), encoded by adk. Rhea 20827, 20824; KEGG R00185; MetaNetX MNXR95456.
- AMP + H2O → Adenosine + Phosphate in the periplasm. 5'-nucleotidase (AMP) (EC 3.1.3.5), encoded by ushA or aphA. Rhea 29376, 29378; KEGG R00183; MetaNetX MNXR102037.
- DGMP + H2O → Deoxyguanosine + Phosphate in the periplasm. 5'-nucleotidase (dGMP) (EC 3.1.3.5, 3.1.3.89), encoded by ushA or aphA. Rhea 29382, 29380; KEGG R01968; MetaNetX MNXR102038.
- GMP + H2O → Guanosine + Phosphate in the periplasm. 5'-nucleotidase (GMP) (EC 3.1.3.5), encoded by ushA or aphA. Rhea 27715, 27716; KEGG R01227; MetaNetX MNXR100381.
- GTP + H2O → GDP + H+ + Phosphate in the cytosol. Nucleoside-triphosphatase (GTP) (EC 3.6.1.5, 3.6.5.5, 3.6.1.15, 3.6.5.3, 3.6.5.1, 3.6.5.2, 3.6.5.6, 3.6.5.4), encoded by rsgA. Rhea 19669, 19671; KEGG R00335; MetaNetX MNXR102043.
- GTP + H2O → GDP + H+ + Phosphate in the periplasm. Nucleoside-triphosphatase (GTP) (periplasm) (EC 3.6.1.5, 3.6.5.5, 3.6.1.15, 3.6.5.3, 3.6.5.1, 3.6.5.2, 3.6.5.6, 3.6.5.4), encoded by appA. Rhea 19669, 19671; KEGG R00335; MetaNetX MNXR102043.
- GTP + H2O → GMP + H+ + Diphosphate in the cytosol. Nucleoside triphosphate pyrophosphorylase (gtp) (EC 3.6.1.8, 3.6.1.-, 3.6.1.9), encoded by mutT or mazG. Rhea 29391, 29392; KEGG R00426; MetaNetX MNXR102052.
- ATP + H2O → AMP + H+ + Diphosphate in the cytosol. Nucleoside triphosphate pyrophosphorylase (atp) (EC 3.6.1.8, 3.6.1.9), encoded by mazG. Rhea 14248, 14247; KEGG R00087; MetaNetX MNXR102054.
- GTP + H2O → Guanosine + Inorganic triphosphate in the cytosol. Nucleoside triphosphate tripolyhydrolase, encoded by dgt. Rhea 30562, 30559; MetaNetX MNXR102058.
- ADP + Reduced thioredoxin → DADP + H2O + Oxidized thioredoxin in the cytosol. Ribonucleoside-diphosphate reductase (ADP) (EC 1.17.4.1), encoded by ((nrdA and nrdB) and trxC) or ((nrdA and nrdB) and trxA). KEGG R02017; MetaNetX MNXR104060.
- ATP + DAMP ⇌ ADP + DADP in the cytosol. Deoxyadenylate kinase (EC 2.7.4.11, 2.7.4.13, 2.7.4.3), encoded by adk. Rhea 23100, 23103; KEGG R01547; MetaNetX MNXR96117.
- ATP + DADP ⇌ ADP + DATP in the cytosol. Nucleoside-diphosphate kinase (ATP:dADP) (EC 2.7.4.6), encoded by adk or ndk. Rhea 27675, 27674; KEGG R01137; MetaNetX MNXR101940.
- DATP + H2O + H+ → DITP(4-) + Ammonium in the cytosol. DATP amine hydrolysis (spontaneous), spontaneous (no gene). MetaNetX MNXR97174.
- DITP(4-) + H2O → DIDP; 2'-deoxyinosine-5'-diphosphate(3-) + H+ + Phosphate in the cytosol. Nucleoside-triphosphatase (dITP), encoded by yjjX. Rhea 30862, 30860; MetaNetX MNXR102040.
- DITP(4-) + H2O → DIMP C10H12N4O7P + H+ + Diphosphate in the cytosol. Nucleoside triphosphate pyrophosphorylase (ditp) (EC 3.6.1.66, 3.6.1.-), encoded by yggV. Rhea 28343, 28342; KEGG R03531; MetaNetX MNXR102050.
- DIMP C10H12N4O7P + H2O → Deoxyinosine + Phosphate in the cytosol. 5'-nucleotidase (dIMP), encoded by yfbR or surE. Rhea 29386, 29384; MetaNetX MNXR102031.
- DATP + H2O → DAMP + H+ + Diphosphate in the cytosol. Nucleoside triphosphate pyrophosphorylase (datp) (EC 3.6.1.19, 3.6.1.9), encoded by mazG or nudB. Rhea 28336, 28337; MetaNetX MNXR97173.
- DAMP + H2O → Deoxyadenosine + Phosphate in the cytosol. 5'-nucleotidase (dAMP) (EC 3.1.3.5, 3.1.3.89), encoded by yfbR or surE. Rhea 29371, 29374; KEGG R02088; MetaNetX MNXR102036.
- Deoxyadenosine + H2O + H+ → Deoxyinosine + Ammonium in the cytosol. Deoxyadenosine deaminase (EC 3.5.4.4), encoded by add. Rhea 28193, 28190; KEGG R02556; MetaNetX MNXR97076.
- ADP + Glutaredoxin (reduced) → DADP + Glutaredoxin (oxidized) + H2O in the cytosol. Ribonucleoside-diphosphate reductase (ADP) (glutaredoxin), encoded by (grxB and (nrdE and nrdF)) or (grxC and (nrdE and nrdF)) or (ydhD and (nrdE and nrdF)) or (grxA and (nrdE and nrdF)). MetaNetX MNXR104061.
- GDP + Reduced thioredoxin → DGDP + H2O + Oxidized thioredoxin in the cytosol. Ribonucleoside-diphosphate reductase (GDP) (EC 1.17.4.1), encoded by ((nrdA and nrdB) and trxA) or ((nrdA and nrdB) and trxC). KEGG R02019; MetaNetX MNXR104062.
- ATP + DGMP ⇌ ADP + DGDP in the cytosol. Deoxyguanylate kinase (dGMP:ATP) (EC 2.7.4.13, 2.7.4.12, 2.7.4.8), encoded by gmk. Rhea 12697, 12699; KEGG R02090; MetaNetX MNXR97320.
- ATP + DGDP ⇌ ADP + DGTP in the cytosol. Nucleoside-diphosphate kinase (ATP:dGDP) (EC 2.7.4.6), encoded by adk or ndk. Rhea 27692, 27690; KEGG R01857; MetaNetX MNXR96118.
- DGTP + H2O → DGMP + H+ + Diphosphate in the cytosol. Nucleoside triphosphate pyrophosphorylase (dgtp) (EC 3.6.1.-, 3.6.1.19, 3.6.1.9), encoded by mutT or mazG. Rhea 28364, 28363; KEGG R01855; MetaNetX MNXR102049.
- DGMP + H2O → Deoxyguanosine + Phosphate in the cytosol. 5'-nucleotidase (dGMP) (EC 3.1.3.5, 3.1.3.89), encoded by yfbR or surE. Rhea 29382, 29380; KEGG R01968; MetaNetX MNXR102038.
- DGTP + H2O → Deoxyguanosine + Inorganic triphosphate in the cytosol. Nucleoside triphosphate tripolyhydrolase (EC 3.1.5.1), encoded by dgt. Rhea 15196, 15195; KEGG R01856; MetaNetX MNXR102057.
- GDP + Glutaredoxin (reduced) → DGDP + Glutaredoxin (oxidized) + H2O in the cytosol. Ribonucleoside-diphosphate reductase (GDP) (glutaredoxin), encoded by (grxA and (nrdE and nrdF)) or (grxC and (nrdE and nrdF)) or (grxB and (nrdE and nrdF)) or (ydhD and (nrdE and nrdF)). MetaNetX MNXR104063.
- Reduced thioredoxin + UDP → DUDP + H2O + Oxidized thioredoxin in the cytosol. Ribonucleoside-diphosphate reductase (UDP) (EC 1.17.4.1), encoded by ((nrdA and nrdB) and trxA) or ((nrdA and nrdB) and trxC). KEGG R02018; MetaNetX MNXR104066.
- Glutaredoxin (reduced) + UDP → DUDP + Glutaredoxin (oxidized) + H2O in the cytosol. Ribonucleoside-diphosphate reductase (UDP) (glutaredoxin), encoded by (grxA and (nrdE and nrdF)) or (grxB and (nrdE and nrdF)) or (grxC and (nrdE and nrdF)) or (ydhD and (nrdE and nrdF)). MetaNetX MNXR104067.
- ATP + 2 Flavodoxin reduced + 2 H+ → DATP + 2 Flavodoxin semi oxidized + H2O in the cytosol. Ribonucleoside-triphosphate reductase (ATP) (flavodoxin), encoded by (fldA and fpr and nrdD and nrdG) or (fldB and fpr and nrdD and nrdG) or (fldA and nrdD) or (fldB and nrdD). MetaNetX MNXR104072.
- 2 Flavodoxin reduced + GTP + 2 H+ → DGTP + 2 Flavodoxin semi oxidized + H2O in the cytosol. Ribonucleoside-triphosphate reductase (GTP) (flavodoxin), encoded by (fldA and fpr and nrdD and nrdG) or (fldB and fpr and nrdD and nrdG) or (fldA and nrdD) or (fldB and nrdD). MetaNetX MNXR104075.

Genes: cpdB, rutD, add, ade, adk, cyaA, nudE, nudF, apt, apaH, lysS, amn, codA, cdd, udk, cmk, tmk, yeiA, yeiT, tdk, deoA, deoD, dut, yfaO, dcd, gmk, gsk, guaD, gpt, hpt, xdhA, xdhB, xdhC, rihC, rutE, ydfG, ndk, nadD, ushA, aphA, surE, yjjG, yfbR, rsgA, yjjX, appA, mutT, mazG, yggV, nudG, nudB, dgt, dos, rutC, udp, rutA, rutF, nrdA, nrdB, trxC, trxA, grxB, nrdE, nrdF, grxC, ydhD, grxA, fldA, fpr, nrdD, nrdG, fldB, thyA, pyrH, upp, rutB, xapA

Subsystem: Nucleotide Salvage Pathway